MNXR100157: Beta-glucuronidase (tryptophanyl)

Reaction: D-glucuronate + L-tryptophan = Tryptophanyl-beta-D-glucuronide + H2O
Not balanced or not checked.
Compounds:
- D-glucuronate (MNXM1105765; chebi:58720), C6H9O7, charge -1, SMILES O=C([O-])[C@H]1OC(O)[C@H](O)[C@@H](O)[C@@H]1O
- L-tryptophan (MNXM741553; chebi:57912), C11H12N2O2, charge 0, SMILES [NH3+][C@@H](CC1=CNC2=C1C=CC=C2)C(=O)[O-]
- Tryptophanyl-beta-D-glucuronide (MNXM148524; biggM:trpglcur)
- H2O (WATER; mnx:WATER), H2O, charge 0, SMILES [H]O[H]

The same reaction in each source database:
- BiGG GLCAASE3 (Beta-glucuronidase (tryptophanyl)): D-Glucuronate + H+ + L-Tryptophan = H2O H2O + Tryptophanyl-beta-D-glucuronide
